Organism: Mus musculus
Source: PhosphoSitePlus kinase-substrate dataset
Notation: residue and position, then seven residues on each side, with modifiable residues in lower case

Substrates (1):
- Plcg1 (phospholipase C, gamma 1): Y783 EGRNPGFyVEANPMP (in vitro)

Kinase: Flt1 (FMS-like tyrosine kinase 1)
